Automatic matches of the figure's words to Homo sapiens gene names (unchecked): TLR4, RELA, INPP4B, IL21R

Caption: MiR-30a-centered molecular crosstalk regulates Th17 differentiation in the progression of MS and EAE. During the differentiation of naïve T cells into Th17 cells, the TLR4 signaling pathway negatively regulates miR-30a transcription in a RelA-dependent manner. In the cytoplasm, miR-30a targets IL-21R mRNA to inhibit protein expression. Moreover, miR-30a is recognized by circINPP4B, which serves as a sponge to prevent them from binding and suppressing target mRNA
Paper: MiR-30a-centered molecular crosstalk regulates Th17 differentiation. Jingjing Han, et al. Cell Mol Immunol. 2022 Aug;19(8):960-961. PMC9338018, F1
Pathway figure: MiR-30a-centered molecular crosstalk regulates Th17 differentiation
